Overview of TLR signaling
Toll-Like Receptors in Liver Fibrosis: Cellular Crosstalk and Mechanisms. Ling Yang, et al. Front Physiol. 2012;3:138. PMC3357552, F1

The overview of TLR signaling. TLR1, TLR2, TLR4, TLR5, and TLR6 are expressed on cell membrane. TLR3, TLR7/8, and TLR9 are expressed in endosome. All TLRs, expect for TLR3, activate MyD88-dependent pathway to induce NF-κB and p38/JNK activation. TLR2 and TLR4 signaling require TIRAP and MyD88. TLR3 requires IRIF to activate TBK1/IKKε. Subsequent to TLR4 internalization, TLR4 signaling activates TRAM/TRIF-dependent pathway. TLR3/4-dependent TRIF-dependent signaling induces IRF3 activation and IFN-β production. TLR7/8 and TLR9 induce IFN-α production through IRF7.

Text mining of the figure suggests these Homo sapiens genes: TLR5, TLR4, TLR2, TLR6, TLR1, TIRAP, MYD88, TLR8, TLR7, TLR9, TLR3, IRAK4, IRAK1, IRF5, TRAF6, TAB2, TRAF3, IRF7, TBK1, IRF3
